Isohexadecanoyllipoteichoic acid (n=24), linked, N-acetyl-D-glucosamine (cpd15772) in ModelSEED biochemistry

formula C311H544N24O255P24, charge -24, mass 9436.0

Formed in:
- 24 UDP-N-acetylglucosamine + Isohexadecanoyllipoteichoic acid (n=24), linked, unsubstituted <=> 24 UDP + 24 H+ + Isohexadecanoyllipoteichoic acid (n=24), linked, N-acetyl-D-glucosamine (rxn10315, EC 2.7.8.-)
Consumed in:
- 0.004866 Palmitoyllipoteichoic acid (n=24), linked, unsubstituted + 0.001122 Myristoyllipoteichoic acid (n=24), linked, unsubstituted + 0.001761 Stearoyllipoteichoic acid (n=24), linked, unsubstituted + 0.003687 Isoheptadecanoyllipoteichoic acid (n=24), linked, unsubstituted + 0.008667 Anteisoheptadecanoyllipoteichoic acid (n=24), linked, unsubstituted + 0.0005365 Isotetradecanoyllipoteichoic acid (n=24), linked, unsubstituted + 0.009356 Isopentadecanoyllipoteichoic acid (n=24), linked, unsubstituted + 0.01585 Anteisopentadecanoyllipoteichoic acid (n=24), linked, unsubstituted + 0.002264 Isohexadecanoyllipoteichoic acid (n=24), linked, unsubstituted + 0.002269 Palmitoyllipoteichoic acid (n=24), linked, glucose substituted + 0.0005201 Myristoyllipoteichoic acid (n=24), linked, glucose substituted + 0.0008257 Stearoyllipoteichoic acid (n=24), linked, glucose substituted + 0.001724 Isoheptadecanoyllipoteichoic acid (n=24), linked, glucose substituted + 0.004053 Anteisoheptadecanoyllipoteichoic acid (n=24), linked, glucose substituted + 0.0002488 Isotetradecanoyllipoteichoic acid (n=24), linked, glucose substituted + 0.00435 Isopentadecanoyllipoteichoic acid (n=24), linked, glucose substituted + 0.00737 Anteisopentadecanoyllipoteichoic acid (n=24), linked, glucose substituted + 0.001056 Isohexadecanoyllipoteichoic acid (n=24), linked, glucose substituted + 0.002032 Palmitoyllipoteichoic acid (n=24), linked, N-acetyl-D-glucosamine + 0.0004655 Myristoyllipoteichoic acid (n=24), linked, N-acetyl-D-glucosamine + 0.0007401 Stearoyllipoteichoic acid (n=24), linked, N-acetyl-D-glucosamine + 0.001545 Isoheptadecanoyllipoteichoic acid (n=24), linked, N-acetyl-D-glucosamine + 0.003631 Anteisoheptadecanoyllipoteichoic acid (n=24), linked, N-acetyl-D-glucosamine + 0.0002227 Isotetradecanoyllipoteichoic acid (n=24), linked, N-acetyl-D-glucosamine + 0.003895 Isopentadecanoyllipoteichoic acid (n=24), linked, N-acetyl-D-glucosamine + 0.006599 Anteisopentadecanoyllipoteichoic acid (n=24), linked, N-acetyl-D-glucosamine + 0.0009457 Isohexadecanoyllipoteichoic acid (n=24), linked, N-acetyl-D-glucosamine + 0.006441 Palmitoyllipoteichoic acid (n=24), linked, D-alanine substituted + 0.00148 Myristoyllipoteichoic acid (n=24), linked, D-alanine substituted + 0.002339 Stearoyllipoteichoic acid (n=24), linked, D-alanine substituted + 0.004889 Isoheptadecanoyllipoteichoic acid (n=24), linked, D-alanine substituted + 0.01149 Anteisoheptadecanoyllipoteichoic acid (n=24), linked, D-alanine substituted + 0.0007078 Isotetradecanoyllipoteichoic acid (n=24), linked, D-alanine substituted + 0.01236 Isopentadecanoyllipoteichoic acid (n=24), linked, D-alanine substituted + 0.02094 Anteisopentadecanoyllipoteichoic acid (n=24), linked, D-alanine substituted + 0.002997 Isohexadecanoyllipoteichoic acid (n=24), linked, D-alanine substituted <=> Lipoteichoic acid content (rxn10200)
- 2.64e-05 Isoheptadecanoyllipoteichoic acid (n=24), linked, N-acetyl-D-glucosamine + 2.67e-05 Isotetradecanoyllipoteichoic acid (n=24), linked, N-acetyl-D-glucosamine + 2.66e-05 Isopentadecanoyllipoteichoic acid (n=24), linked, N-acetyl-D-glucosamine + 2.65e-05 Isohexadecanoyllipoteichoic acid (n=24), linked, N-acetyl-D-glucosamine <=> Isobranched, N-acetyl-D-glucosamine lipoteichoic acid (rxn12478)